Compound: Kukoamine B
KEGG compound C17616

[Properties]
  Formula: C28H42N4O6
  Exact mass: 530.3104
  Mol weight: 530.6563

[Cross-references]
  PubChem: 96023960
  ChEBI: 81221
  NIKKAJI: J649.140E
